Reaction: Dopamine D1-like receptor + SCH-23390 <-> Receptor-ligand complex (SABIO-RK)
MetaNetX Reaction: MNXR132280

Gallus gallus: enzyme, Q7LZ73. Source: The dopamine D1D receptor. Cloning and characterization of three pharmacologically distinct D1-like receptors from Gallus domesticus (PMID 7876148).
  Dopamine D1-like receptor + SCH-23390 => Receptor-ligand complex; inhibited by SKF-82526; rate law Competitive inhibition; recombinant; 22 °C; concentration(SKF-82526) 1e-12 to 0.001 M, concentration(SCH-23390) 1.5e-10 to 4e-10 M, Ki(SKF-82526) 3e-09 M
  SCH-23390 + Dopamine D1-like receptor => Receptor-ligand complex; inhibited by SKF-38393; rate law Competitive inhibition; recombinant; 22 °C; concentration(SKF-38393) 1e-12 to 0.001 M, Ki(SKF-38393) 4e-09 M, concentration(SCH-23390) 1.5e-10 to 4e-10 M
  Dopamine D1-like receptor + SCH-23390 => Receptor-ligand complex; inhibited by beta-Ergocriptine; rate law Competitive inhibition; recombinant; 22 °C; Ki(beta-Ergocriptine) 2.5e-08 M, concentration(SCH-23390) 1.5e-10 to 4e-10 M, concentration(beta-Ergocriptine) 1e-12 to 0.001 M
  Dopamine D1-like receptor + SCH-23390 => Receptor-ligand complex; inhibited by SKF-76783; rate law Competitive inhibition; recombinant; 22 °C; concentration(SKF-76783) 1e-12 to 0.001 M, concentration(SCH-23390) 1.5e-10 to 4e-10 M, Ki(SKF-76783) 2.6e-08 M
  SCH-23390 + Dopamine D1-like receptor => Receptor-ligand complex; inhibited by Pergolide; rate law Competitive inhibition; recombinant; 22 °C; concentration(Pergolide) 1e-12 to 0.001 M, Ki(Pergolide) 1.18e-07 M, concentration(SCH-23390) 1.5e-10 to 4e-10 M
  SCH-23390 + Dopamine D1-like receptor => Receptor-ligand complex; inhibited by Dopamine; rate law Competitive inhibition; recombinant; 22 °C; concentration(Dopamine) 1e-12 to 0.001 M, Ki(Dopamine) 2.01e-07 M, concentration(SCH-23390) 1.5e-10 to 4e-10 M
  SCH-23390 + Dopamine D1-like receptor => Receptor-ligand complex; inhibited by Bromocriptine; rate law Competitive inhibition; recombinant; 22 °C; concentration(SCH-23390) 1.5e-10 to 4e-10 M, Ki(Bromocriptine) 7.59e-07 M, concentration(Bromocriptine) 1e-12 to 0.001 M
  Dopamine D1-like receptor + SCH-23390 => Receptor-ligand complex; inhibited by Fluphenazine; rate law Competitive inhibition; recombinant; 22 °C; Ki(Fluphenazine) 3.2e-08 M, concentration(SCH-23390) 1.5e-10 to 4e-10 M, concentration(Fluphenazine) 1e-12 to 0.001 M
  Dopamine D1-like receptor + SCH-23390 => Receptor-ligand complex; inhibited by Clozapine; rate law Competitive inhibition; recombinant; 22 °C; concentration(SCH-23390) 1.5e-10 to 4e-10 M, concentration(Clozapine) 1e-12 to 0.001 M, Ki(Clozapine) 6.52e-07 M
Gallus gallus: enzyme, Q7LZ74. Source: The dopamine D1D receptor. Cloning and characterization of three pharmacologically distinct D1-like receptors from Gallus domesticus (PMID 7876148).
  SCH-23390 + Dopamine D1-like receptor => Receptor-ligand complex; inhibited by NPA; rate law Competitive inhibition; recombinant; 22 °C; concentration(SCH-23390) 1.5e-10 to 4e-10 M, concentration(NPA) 1e-12 to 0.001 M, Ki(NPA) 1.87e-07 M
  Dopamine D1-like receptor + SCH-23390 => Receptor-ligand complex; inhibited by Pergolide; rate law Competitive inhibition; recombinant; 22 °C; Ki(Pergolide) 4.9e-07 M, concentration(SCH-23390) 1.5e-10 to 4e-10 M, concentration(Pergolide) 1e-12 to 0.001 M
  SCH-23390 + Dopamine D1-like receptor => Receptor-ligand complex; inhibited by Dopamine; rate law Competitive inhibition; recombinant; 22 °C; Ki(Dopamine) 2.61e-07 M, concentration(Dopamine) 1e-12 to 0.001 M, concentration(SCH-23390) 1.5e-10 to 4e-10 M
  SCH-23390 + Dopamine D1-like receptor => Receptor-ligand complex; inhibited by (+)-ADTN; rate law Competitive inhibition; recombinant; 22 °C; concentration(SCH-23390) 1.5e-10 to 4e-10 M, Ki((+)-ADTN) 5.5e-07 M, concentration((+)-ADTN) 1e-12 to 0.001 M
  Dopamine D1-like receptor + SCH-23390 => Receptor-ligand complex; inhibited by SCH-39166; rate law Competitive inhibition; recombinant; 22 °C; concentration(SCH-39166) 1e-12 to 0.001 M, concentration(SCH-23390) 1.5e-10 to 4e-10 M, Ki(SCH-39166) 3.12e-10 M
  SCH-23390 + Dopamine D1-like receptor => Receptor-ligand complex; inhibited by Flupentixol dihydrochloride; rate law Competitive inhibition; recombinant; 22 °C; concentration(SCH-23390) 1.5e-10 to 4e-10 M, concentration(Flupentixol dihydrochloride) 1e-12 to 0.001 M, Ki(Flupentixol dihydrochloride) 1.4e-08 M
  SCH-23390 + Dopamine D1-like receptor => Receptor-ligand complex; inhibited by (+)-Butaclamol; rate law Competitive inhibition; recombinant; 22 °C; concentration(SCH-23390) 1.5e-10 to 4e-10 M, Ki((+)-Butaclamol) 2.4e-08 M, concentration((+)-Butaclamol) 1e-12 to 0.001 M
Gallus gallus: enzyme, Q7LZ75. Source: The dopamine D1D receptor. Cloning and characterization of three pharmacologically distinct D1-like receptors from Gallus domesticus (PMID 7876148).
  SCH-23390 + Dopamine D1-like receptor => Receptor-ligand complex; inhibited by SKF-82526; rate law Competitive inhibition; recombinant; 22 °C; concentration(SKF-82526) 1e-12 to 0.001 M, concentration(SCH-23390) 1.5e-10 to 4e-10 M, Ki(SKF-82526) 4e-09 M
  Dopamine D1-like receptor + SCH-23390 => Receptor-ligand complex; inhibited by beta-Ergocriptine; rate law Competitive inhibition; recombinant; 22 °C; concentration(beta-Ergocriptine) 1e-12 to 0.001 M, Ki(beta-Ergocriptine) 5.2e-08 M, concentration(SCH-23390) 1.5e-10 to 4e-10 M
  Dopamine D1-like receptor + SCH-23390 => Receptor-ligand complex; inhibited by NPA; rate law Competitive inhibition; recombinant; 22 °C; concentration(SCH-23390) 1.5e-10 to 4e-10 M, Ki(NPA) 4.21e-07 M, concentration(NPA) 1e-12 to 0.001 M
  SCH-23390 + Dopamine D1-like receptor => Receptor-ligand complex; inhibited by SKF-83566; rate law Competitive inhibition; recombinant; 22 °C; concentration(SCH-23390) 1.5e-10 to 4e-10 M, Ki(SKF-83566) 2.07e-10 M, concentration(SKF-83566) 1e-12 to 0.001 M
  Dopamine D1-like receptor + SCH-23390 => Receptor-ligand complex; inhibited by Flupentixol dihydrochloride; rate law Competitive inhibition; recombinant; 22 °C; concentration(Flupentixol dihydrochloride) 1e-12 to 0.001 M, Ki(Flupentixol dihydrochloride) 7e-09 M, concentration(SCH-23390) 1.5e-10 to 4e-10 M
  SCH-23390 + Dopamine D1-like receptor => Receptor-ligand complex; inhibited by CY208-243; rate law Competitive inhibition; recombinant; 22 °C; Ki(CY208-243) 9.1e-08 M, concentration(CY208-243) 1e-12 to 0.001 M, concentration(SCH-23390) 1.5e-10 to 4e-10 M
  Dopamine D1-like receptor + SCH-23390 => Receptor-ligand complex; inhibited by (+)-Butaclamol; rate law Competitive inhibition; recombinant; 22 °C; concentration(SCH-23390) 1.5e-10 to 4e-10 M, Ki((+)-Butaclamol) 5e-09 M, concentration((+)-Butaclamol) 1e-12 to 0.001 M
  Dopamine D1-like receptor + SCH-23390 => Receptor-ligand complex; inhibited by Chlorpromazine; rate law Competitive inhibition; recombinant; 22 °C; concentration(Chlorpromazine) 1e-12 to 0.001 M, Ki(Chlorpromazine) 2.8e-08 M, concentration(SCH-23390) 1.5e-10 to 4e-10 M
  SCH-23390 + Dopamine D1-like receptor => Receptor-ligand complex; inhibited by Clozapine; rate law Competitive inhibition; recombinant; 22 °C; Ki(Clozapine) 2.61e-07 M, concentration(Clozapine) 1e-12 to 0.001 M, concentration(SCH-23390) 1.5e-10 to 4e-10 M
Gallus gallus:
  Dopamine D1-like receptor + SCH-23390 => Receptor-ligand complex; rate law Competitive inhibition; recombinant; 22 °C; Ki(SKF-82526) 1.4e-08 M, concentration(SKF-82526) 1e-12 to 0.001 M, concentration(SCH-23390) 1.5e-10 to 4e-10 M
  SCH-23390 + Dopamine D1-like receptor => Receptor-ligand complex; rate law Competitive inhibition; recombinant; 22 °C; concentration(SCH-23390) 1.5e-10 to 4e-10 M, Ki(SKF-38393) 5.5e-08 M, concentration(SKF-38393) 1e-12 to 0.001 M
  Dopamine D1-like receptor + SCH-23390 => Receptor-ligand complex; rate law Competitive inhibition; recombinant; 22 °C; concentration(SCH-23390) 1.5e-10 to 4e-10 M, concentration(SKF-38393) 1e-12 to 0.001 M, Ki(SKF-38393) 6.1e-08 M
  SCH-23390 + Dopamine D1-like receptor => Receptor-ligand complex; rate law Competitive inhibition; recombinant; 22 °C; Ki(Lisuride) 7e-09 M, concentration(Lisuride) 1e-12 to 0.001 M, concentration(SCH-23390) 1.5e-10 to 4e-10 M
  SCH-23390 + Dopamine D1-like receptor => Receptor-ligand complex; rate law Competitive inhibition; recombinant; 22 °C; Ki(Lisuride) 3.4e-08 M, concentration(Lisuride) 1e-12 to 0.001 M, concentration(SCH-23390) 1.5e-10 to 4e-10 M
  SCH-23390 + Dopamine D1-like receptor => Receptor-ligand complex; rate law Competitive inhibition; recombinant; 22 °C; Ki(Lisuride) 9.7e-08 M, concentration(SCH-23390) 1.5e-10 to 4e-10 M, concentration(Lisuride) 1e-12 to 0.001 M
  Dopamine D1-like receptor + SCH-23390 => Receptor-ligand complex; rate law Competitive inhibition; recombinant; 22 °C; Ki(Apomorphine) 1.8e-08 M, concentration(SCH-23390) 1.5e-10 to 4e-10 M, concentration(Apomorphine) 1e-12 to 0.001 M
  Dopamine D1-like receptor + SCH-23390 => Receptor-ligand complex; rate law Competitive inhibition; recombinant; 22 °C; Ki(Apomorphine) 1.03e-07 M, concentration(SCH-23390) 1.5e-10 to 4e-10 M, concentration(Apomorphine) 1e-12 to 0.001 M
  Dopamine D1-like receptor + SCH-23390 => Receptor-ligand complex; rate law Competitive inhibition; recombinant; 22 °C; Ki(Apomorphine) 1.22e-07 M, concentration(Apomorphine) 1e-12 to 0.001 M, concentration(SCH-23390) 1.5e-10 to 4e-10 M
  SCH-23390 + Dopamine D1-like receptor => Receptor-ligand complex; rate law Competitive inhibition; recombinant; 22 °C; Ki(beta-Ergocriptine) 7.5e-08 M, concentration(beta-Ergocriptine) 1e-12 to 0.001 M, concentration(SCH-23390) 1.5e-10 to 4e-10 M
  Dopamine D1-like receptor + SCH-23390 => Receptor-ligand complex; rate law Competitive inhibition; recombinant; 22 °C; concentration(SKF-76783) 1e-12 to 0.001 M, Ki(SKF-76783) 9.8e-08 M, concentration(SCH-23390) 1.5e-10 to 4e-10 M
  Dopamine D1-like receptor + SCH-23390 => Receptor-ligand complex; rate law Competitive inhibition; recombinant; 22 °C; Ki(SKF-76783) 7.4e-08 M, concentration(SKF-76783) 1e-12 to 0.001 M, concentration(SCH-23390) 1.5e-10 to 4e-10 M
  SCH-23390 + Dopamine D1-like receptor => Receptor-ligand complex; rate law Competitive inhibition; recombinant; 22 °C; concentration(NPA) 1e-12 to 0.001 M, concentration(SCH-23390) 1.5e-10 to 4e-10 M, Ki(NPA) 9.6e-08 M
  SCH-23390 + Dopamine D1-like receptor => Receptor-ligand complex; rate law Competitive inhibition; recombinant; 22 °C; concentration(Pergolide) 1e-12 to 0.001 M, Ki(Pergolide) 1.5e-06 M, concentration(SCH-23390) 1.5e-10 to 4e-10 M
  Dopamine D1-like receptor + SCH-23390 => Receptor-ligand complex; rate law Competitive inhibition; recombinant; 22 °C; concentration(SCH-23390) 1.5e-10 to 4e-10 M, concentration(Dopamine) 1e-12 to 0.001 M, Ki(Dopamine) 2e-06 M
  SCH-23390 + Dopamine D1-like receptor => Receptor-ligand complex; rate law Competitive inhibition; recombinant; 22 °C; concentration(SCH-23390) 1.5e-10 to 4e-10 M, Ki((+)-ADTN) 2.31e-07 M, concentration((+)-ADTN) 1e-12 to 0.001 M
  SCH-23390 + Dopamine D1-like receptor => Receptor-ligand complex; rate law Competitive inhibition; recombinant; 22 °C; concentration(SCH-23390) 1.5e-10 to 4e-10 M, concentration((+)-ADTN) 1e-12 to 0.001 M, Ki((+)-ADTN) 4.5e-06 M
  Dopamine D1-like receptor + SCH-23390 => Receptor-ligand complex; rate law Competitive inhibition; recombinant; 22 °C; concentration(Bromocriptine) 1e-12 to 0.001 M, Ki(Bromocriptine) 3e-06 M, concentration(SCH-23390) 1.5e-10 to 4e-10 M
  SCH-23390 + Dopamine D1-like receptor => Receptor-ligand complex; rate law Competitive inhibition; recombinant; 22 °C; Ki(SKF-83566) 2.46e-10 M, concentration(SKF-83566) 1e-12 to 0.001 M, concentration(SCH-23390) 1.5e-10 to 4e-10 M
  Dopamine D1-like receptor + SCH-23390 => Receptor-ligand complex; rate law Competitive inhibition; recombinant; 22 °C; concentration(SKF-83566) 1e-12 to 0.001 M, Ki(SKF-83566) 2.52e-10 M, concentration(SCH-23390) 1.5e-10 to 4e-10 M
  SCH-23390 + Dopamine D1-like receptor => Receptor-ligand complex; rate law Competitive substrate inhibition; recombinant; 22 °C; Ki(SCH-23390) 3.1e-10 M, concentration(SCH-23390) 1.5e-10 to 4e-10 M
  SCH-23390 + Dopamine D1-like receptor => Receptor-ligand complex; rate law Competitive substrate inhibition; recombinant; 22 °C; concentration(SCH-23390) 1.5e-10 to 4e-10 M, Ki(SCH-23390) 1.8e-10 M
  SCH-23390 + Dopamine D1-like receptor => Receptor-ligand complex; rate law Competitive substrate inhibition; recombinant; 22 °C; Ki(SCH-23390) 1.62e-10 M, concentration(SCH-23390) 1.5e-10 to 4e-10 M
  SCH-23390 + Dopamine D1-like receptor => Receptor-ligand complex; rate law Competitive inhibition; recombinant; 22 °C; concentration(SCH-39166) 1e-12 to 0.001 M, concentration(SCH-23390) 1.5e-10 to 4e-10 M, Ki(SCH-39166) 6.68e-10 M
  Dopamine D1-like receptor + SCH-23390 => Receptor-ligand complex; rate law Competitive inhibition; recombinant; 22 °C; Ki(SCH-39166) 3.64e-10 M, concentration(SCH-39166) 1e-12 to 0.001 M, concentration(SCH-23390) 1.5e-10 to 4e-10 M
  Dopamine D1-like receptor + SCH-23390 => Receptor-ligand complex; rate law Competitive inhibition; recombinant; 22 °C; concentration(SCH-23390) 1.5e-10 to 4e-10 M, concentration(Flupentixol dihydrochloride) 1e-12 to 0.001 M, Ki(Flupentixol dihydrochloride) 2e-09 M
  Dopamine D1-like receptor + SCH-23390 => Receptor-ligand complex; rate law Competitive inhibition; recombinant; 22 °C; concentration(SCH-23390) 1.5e-10 to 4e-10 M, concentration(SCH-23388) 1e-12 to 0.001 M, Ki(SCH-23388) 1.6e-08 M
  SCH-23390 + Dopamine D1-like receptor => Receptor-ligand complex; rate law Competitive inhibition; recombinant; 22 °C; concentration(SCH-23388) 1e-12 to 0.001 M, Ki(SCH-23388) 1.2e-08 M, concentration(SCH-23390) 1.5e-10 to 4e-10 M
  SCH-23390 + Dopamine D1-like receptor => Receptor-ligand complex; rate law Competitive inhibition; recombinant; 22 °C; concentration(SCH-23390) 1.5e-10 to 4e-10 M, Ki(SCH-23388) 2.2e-08 M, concentration(SCH-23388) 1e-12 to 0.001 M
  SCH-23390 + Dopamine D1-like receptor => Receptor-ligand complex; rate law Competitive inhibition; recombinant; 22 °C; Ki(CY208-243) 2.4e-08 M, concentration(CY208-243) 1e-12 to 0.001 M, concentration(SCH-23390) 1.5e-10 to 4e-10 M
  SCH-23390 + Dopamine D1-like receptor => Receptor-ligand complex; rate law Competitive inhibition; recombinant; 22 °C; concentration(SCH-23390) 1.5e-10 to 4e-10 M, Ki(CY208-243) 1.14e-07 M, concentration(CY208-243) 1e-12 to 0.001 M
  Dopamine D1-like receptor + SCH-23390 => Receptor-ligand complex; rate law Competitive inhibition; recombinant; 22 °C; concentration((+)-Butaclamol) 1e-12 to 0.001 M, Ki((+)-Butaclamol) 3.2e-08 M, concentration(SCH-23390) 1.5e-10 to 4e-10 M
  SCH-23390 + Dopamine D1-like receptor => Receptor-ligand complex; rate law Competitive inhibition; recombinant; 22 °C; concentration(Fluphenazine) 1e-12 to 0.001 M, Ki(Fluphenazine) 3.2e-08 M, concentration(SCH-23390) 1.5e-10 to 4e-10 M
  SCH-23390 + Dopamine D1-like receptor => Receptor-ligand complex; rate law Competitive inhibition; recombinant; 22 °C; Ki(Fluphenazine) 8.2e-08 M, concentration(SCH-23390) 1.5e-10 to 4e-10 M, concentration(Fluphenazine) 1e-12 to 0.001 M
  Dopamine D1-like receptor + SCH-23390 => Receptor-ligand complex; rate law Competitive inhibition; recombinant; 22 °C; Ki(Chlorpromazine) 7e-08 M, concentration(SCH-23390) 1.5e-10 to 4e-10 M, concentration(Chlorpromazine) 1e-12 to 0.001 M
  SCH-23390 + Dopamine D1-like receptor => Receptor-ligand complex; rate law Competitive inhibition; recombinant; 22 °C; concentration(SCH-23390) 1.5e-10 to 4e-10 M, Ki(Chlorpromazine) 3.14e-07 M, concentration(Chlorpromazine) 1e-12 to 0.001 M
  SCH-23390 + Dopamine D1-like receptor => Receptor-ligand complex; rate law Competitive inhibition; recombinant; 22 °C; concentration(SCH-23390) 1.5e-10 to 4e-10 M, concentration(Spiperone) 1e-12 to 0.001 M, Ki(Spiperone) 9.1e-08 M
  SCH-23390 + Dopamine D1-like receptor => Receptor-ligand complex; rate law Competitive inhibition; recombinant; 22 °C; Ki(Spiperone) 9.9e-08 M, concentration(Spiperone) 1e-12 to 0.001 M, concentration(SCH-23390) 1.5e-10 to 4e-10 M
  SCH-23390 + Dopamine D1-like receptor => Receptor-ligand complex; rate law Competitive inhibition; recombinant; 22 °C; concentration(SCH-23390) 1.5e-10 to 4e-10 M, Ki(Spiperone) 1.35e-07 M, concentration(Spiperone) 1e-12 to 0.001 M
  SCH-23390 + Dopamine D1-like receptor => Receptor-ligand complex; rate law Competitive inhibition; recombinant; 22 °C; Ki(Thioridazine) 9.2e-08 M, concentration(Thioridazine) 1e-12 to 0.001 M, concentration(SCH-23390) 1.5e-10 to 4e-10 M
  SCH-23390 + Dopamine D1-like receptor => Receptor-ligand complex; rate law Competitive inhibition; recombinant; 22 °C; Ki(Thioridazine) 2.5e-08 M, concentration(SCH-23390) 1.5e-10 to 4e-10 M, concentration(Thioridazine) 1e-12 to 0.001 M
  SCH-23390 + Dopamine D1-like receptor => Receptor-ligand complex; rate law Competitive inhibition; recombinant; 22 °C; concentration(SCH-23390) 1.5e-10 to 4e-10 M, Ki(Thioridazine) 1.8e-07 M, concentration(Thioridazine) 1e-12 to 0.001 M
  SCH-23390 + Dopamine D1-like receptor => Receptor-ligand complex; rate law Competitive inhibition; recombinant; 22 °C; concentration(Clozapine) 1e-12 to 0.001 M, Ki(Clozapine) 1.94e-07 M, concentration(SCH-23390) 1.5e-10 to 4e-10 M
  SCH-23390 + Dopamine D1-like receptor => Receptor-ligand complex; rate law Competitive inhibition; recombinant; 22 °C; Ki(Haloperidol) 2.6e-06 M, concentration(SCH-23390) 1.5e-10 to 4e-10 M, concentration(Haloperidol) 1e-12 to 0.001 M
  SCH-23390 + Dopamine D1-like receptor => Receptor-ligand complex; rate law Competitive inhibition; recombinant; 22 °C; Ki(Haloperidol) 7.1e-08 M, concentration(SCH-23390) 1.5e-10 to 4e-10 M, concentration(Haloperidol) 1e-12 to 0.001 M
  Dopamine D1-like receptor + SCH-23390 => Receptor-ligand complex; rate law Competitive inhibition; recombinant; 22 °C; concentration(SCH-23390) 1.5e-10 to 4e-10 M, Ki(Haloperidol) 7.9e-08 M, concentration(Haloperidol) 1e-12 to 0.001 M
Also curated for: Gallus gallus EC - (PMID 7876148).